4-hydroxyestrone
Homo sapiens, Comparative Toxicogenomics Database, MeSH C026418

4-hydroxyestrone results in increased expression of mRNA:
- LINC-ROR (PMID 25231996)

4-hydroxyestrone results in decreased expression of mRNA:
- NFE2L2 (PMID 25231996)

Interactions in context:
- NFE2L2 protein results in decreased susceptibility to 4-hydroxyestrone (PMID 25231996)
- UGT1A1 protein results in increased glucuronidation of 4-hydroxyestrone (PMID 15117964)
- UGT1A10 protein results in increased glucuronidation of 4-hydroxyestrone (PMID 15117964)
- UGT1A3 protein results in increased glucuronidation of 4-hydroxyestrone (PMID 15117964)
- UGT1A7 protein results in increased glucuronidation of 4-hydroxyestrone (PMID 15117964)
- UGT1A8 protein results in increased glucuronidation of 4-hydroxyestrone (PMID 15117964)
- UGT1A9 protein results in increased glucuronidation of 4-hydroxyestrone (PMID 15117964)
- UGT2B11 protein results in increased glucuronidation of 4-hydroxyestrone (PMID 8333863)
- UGT2B15 protein results in increased metabolism of 4-hydroxyestrone (PMID 7835232)
- UGT2B7 protein alternative form results in increased glucuronidation of 4-hydroxyestrone (PMID 8423545)
- UGT2B7 protein results in increased glucuronidation of 4-hydroxyestrone (PMID 8517101)

Effects on cell and tissue processes:
- 4-hydroxyestrone results in increased cellular response to DNA damage stimulus, in Breast, Epithelial Cells, Cell Line (PMID 25231996)
- LINC-ROR mRNA promotes the reaction [4-hydroxyestrone results in increased cellular response to DNA damage stimulus], in Breast, Epithelial Cells, Cell Line (PMID 25231996)
- NFE2L2 gene mutant form promotes the reaction [4-hydroxyestrone results in increased cellular response to DNA damage stimulus], in Breast, Epithelial Cells, Cell Line (PMID 25231996)
- shikonin inhibits the reaction [LINC-ROR mRNA promotes the reaction [4-hydroxyestrone results in increased cellular response to DNA damage stimulus]], in Breast, Epithelial Cells, Cell Line (PMID 25231996)
- 4-hydroxyestrone results in increased DNA modification, in Breast, Epithelial Cells, Cell Line (PMID 25231996)
- LINC-ROR mRNA promotes the reaction [4-hydroxyestrone results in increased DNA modification], in Breast, Epithelial Cells, Cell Line (PMID 25231996)
- NFE2L2 gene mutant form promotes the reaction [4-hydroxyestrone results in increased DNA modification], in Breast, Epithelial Cells, Cell Line (PMID 25231996)
- shikonin inhibits the reaction [LINC-ROR mRNA promotes the reaction [4-hydroxyestrone results in increased DNA modification]], in Breast, Epithelial Cells, Cell Line (PMID 25231996)
- [isoliquiritigenin results in increased estrogen metabolic process] which results in increased chemical synthesis of 4-hydroxyestrone metabolite, in Mammary Glands, Human, Epithelial Cells, Cell Line (PMID 26134484)
- [licochalcone A results in decreased estrogen metabolic process] which results in decreased chemical synthesis of 4-hydroxyestrone metabolite, in Mammary Glands, Human, Epithelial Cells, Cell Line (PMID 26134484)
- [Plant Extracts results in decreased estrogen metabolic process] which results in decreased chemical synthesis of 4-hydroxyestrone metabolite, in Mammary Glands, Human, Epithelial Cells, Cell Line (PMID 26134484)
- [Plant Extracts results in increased estrogen metabolic process] which results in increased chemical synthesis of 4-hydroxyestrone metabolite, in Mammary Glands, Human, Epithelial Cells, Cell Line (PMID 26134484)
